quinoline
Rattus norvegicus, Comparative Toxicogenomics Database, MeSH C037219

Interactions in context:
- CYP2E1 protein results in increased hydroxylation of quinoline (PMID 8824525)
